Metabolic Fingerprinting Uncovers the Distinction Between the Phenotypes of Tuberculosis Associated COPD and Smoking-Induced COPD
Metabolic Fingerprinting Uncovers the Distinction Between the Phenotypes of Tuberculosis Associated COPD and Smoking-Induced COPD. Da Jung Kim, et al. Front Med (Lausanne). 2021;8:619077. PMC8160120, F5

Distinct metabolic pathways identified in patients with COPD following a TB infection. The diagram shows a map of metabolic biomarkers exclusively selected in patients with TB-induced COPD. The red square indicates increased levels of metabolites in the serum of patients with COPD, whereas blue indicates decreased levels. The arrow indicates the possible direction of the metabolic pathway based on the KEGG database.
